AHCYL1 (adenosylhomocysteinase like 1)
Homo sapiens, PhosphoSitePlus regulatory sites

Protein type: Amino Acid Metabolism - cysteine and methionine; EC 3.3.1.1; Hydrolase; Other Amino Acids Metabolism - selenoamino acid
UniProt: O43865

Modified sites with a known effect (1):
- S68 phosphorylation: RSLSRSIsQSSTDSY | function: molecular association, regulation | protein binding: NHERF (induced); NHE3 (induced) | PMID 27279487
